Organism: Vibrio cholerae serotype O1 (strain ATCC 39541 / Classical Ogawa 395 / O395)

Sub-pathway: S-methyl-5-thio-alpha-D-ribose 1-phosphate from S-methyl-5'-thioadenosine (hydrolase route)
Step 1 of 2: 5'-methylthioadenosine/S-adenosylhomocysteine nucleosidase, gene mtnN (VC0395_A1957), UniProt A5F5R2, EC 3.2.2.9
  S-adenosyl-L-homocysteine + H2O = S-(5-deoxy-D-ribos-5-yl)-L-homocysteine + adenine [RHEA:17805]
  S-methyl-5'-thioadenosine + H2O = 5-(methylsulfanyl)-D-ribose + adenine [RHEA:13617]
  5'-deoxyadenosine + H2O => 5-deoxy-D-ribose + adenine [RHEA:29859]
  Evidence for the pathway: by sequence model

Pathway: L-methionine biosynthesis via salvage pathway (amino-acid biosynthesis) in Vibrio cholerae serotype O1 (strain ATCC 39541 / Classical Ogawa 395 / O395).
